The gp120 Viroporin (gp120-VP) Family (TC 1.A.145)
==================================================

Transporter Classification Database family. Class 1: Channels/Pores; subclass 1.A: α-Type Channels.

The gp120 Viroporin (gp120-VP) Family

This family has been examined, first, showing that its characterized member is a small transmembrane protein of 100 aas and 1 centrally located TMS (residues 45 - 69). Second, it has been shown to have ion channel activity (Basu et al. 2023). Third, its 3-D transmembrane structure has been predicted using alpha-fold.